Melphalan
Mus musculus, Comparative Toxicogenomics Database, MeSH D008558

Melphalan results in increased expression of protein:
- Aurka, Tubg1 (PMID 22025197)
- Il23a (PMID 21129433)

Melphalan results in decreased expression of protein:
- Aurkb, Birc5 (PMID 22025197)

Interactions in context:
- DCN protein inhibits the reaction [TGFB1 protein results in decreased susceptibility to [Cyclophosphamide co-treated with Cisplatin co-treated with Melphalan co-treated with Thiotepa]] (PMID 9509296)
- Melphalan results in increased expression of and results in increased secretion of IL1B protein (PMID 21129433)
- TCRB gene mutant form inhibits the reaction [Melphalan results in increased expression of IL1B protein] (PMID 21129433)
- TCRD gene mutant form inhibits the reaction [Melphalan results in increased expression of IL1B protein] (PMID 21129433)
- TCRB gene mutant form inhibits the reaction [Melphalan results in increased expression of IL23A protein] (PMID 21129433)
- TCRD gene mutant form inhibits the reaction [Melphalan results in increased expression of IL23A protein] (PMID 21129433)
- Melphalan results in increased expression of and results in increased secretion of IL6 protein (PMID 21129433)
- TCRB gene mutant form inhibits the reaction [Melphalan results in increased expression of IL6 protein] (PMID 21129433)
- TCRD gene mutant form inhibits the reaction [Melphalan results in increased expression of IL6 protein] (PMID 21129433)
- TCRB results in increased susceptibility to Melphalan (PMID 21129433)
- TCRD results in increased susceptibility to Melphalan (PMID 21129433)
- TGFB1 protein results in decreased susceptibility to [Cyclophosphamide co-treated with Cisplatin co-treated with Melphalan co-treated with Thiotepa] (PMID 9509296)

Effects on cell and tissue processes:
- benzyloxycarbonyl-valyl-alanyl-aspartyl-fluoromethane inhibits the reaction [Melphalan results in increased positive regulation of apoptotic process], in Myoblasts, Cell Line (PMID 22025197)
- Melphalan results in increased positive regulation of apoptotic process, in Myoblasts, Cell Line (PMID 22025197)
